Ush2a (MGI:MGI:1341292)
GO-CAM causal activity model. Organism: Mus musculus.

Annotated activities:
- Ush2a has collagen binding [PMID 14676276]
- Ush2a has identical protein binding; input Ush2a [PMID 25406310]
- Ush2a acts causally upstream of or within establishment of protein localization (occurs in cochlear outer hair cell; occurs in cochlea; primary input Pdzd7) [PMID 24334608]
- Ush2a acts causally upstream of or within inner ear receptor cell differentiation (occurs in inner ear; results in acquisition of features of cochlear inner hair cell) [PMID 17360538]
- Ush2a acts causally upstream of or within establishment of protein localization (occurs in cochlea; occurs in cochlear inner hair cell; primary input Pdzd7) [PMID 24334608]
- Ush2a acts causally upstream of or within inner ear receptor cell differentiation (occurs in inner ear; results in acquisition of features of cochlear outer hair cell) [PMID 17360538]
- Ush2a acts causally upstream of or within photoreceptor cell maintenance (occurs in retina) [PMID 17360538]
- Ush2a has myosin binding; input Myo7a [PMID 17567809]
- Ush2a has protein binding; input Whrn [PMID 25406310]
- Ush2a has protein binding; input Spag5 [GO_REF:0000008]
- Ush2a has protein binding; input Vezt [PMID 17567809]
Other statements:
- Ush2a (located in apical plasma membrane (part of retina; part of eye photoreceptor cell)) [PMID 17360538]
- Ush2a (located in basement membrane) [PMID 14676276]
- Ush2a (located in ciliary basal body (part of retina)) [PMID 17906286]
- Ush2a (located in periciliary membrane compartment (part of camera-type eye photoreceptor cell)) [PMID 24334608]
- Ush2a (located in periciliary membrane compartment) [PMID 21212183]
- Ush2a (located in photoreceptor connecting cilium (part of retina)) [PMID 17906286]
- Ush2a (located in photoreceptor connecting cilium) [PMID 21212183]
- Ush2a (located in photoreceptor inner segment) [PMID 21212183]
- Ush2a (located in stereocilia ankle link (part of cochlea; part of cochlear inner hair cell)) [PMID 24334608]
- Ush2a (located in stereocilia ankle link (part of cochlear outer hair cell; part of cochlea)) [PMID 24334608]
- Ush2a (located in stereocilium bundle (part of inner ear; part of cochlear inner hair cell)) [PMID 17360538]
- Ush2a (located in stereocilium bundle (part of inner ear; part of cochlear outer hair cell)) [PMID 17360538]
- Ush2a (part of USH2 complex) [PMID 25406310]
- Ush2a (part of stereocilia ankle link complex) [PMID 17567809]